N-(hexadecanoyl)-sphing-4-enine-1-phosphocholine(in) = N-(hexadecanoyl)-sphing-4-enine-1-phosphocholine(out)
Rhea reaction RHEA:46496

Left side:
- N-(hexadecanoyl)-sphing-4-enine-1-phosphocholine [N-hexadecanoylsphingosine-1-phosphocholine] (inside): CHEBI:78646; formula C39H79N2O6P, charge 0; SMILES CCCCCCCCCCCCC/C=C/[C@@H](O)[C@H](COP(=O)([O-])OCC[N+](C)(C)C)NC(=O)CCCCCCCCCCCCCCC
Right side:
- N-(hexadecanoyl)-sphing-4-enine-1-phosphocholine [N-hexadecanoylsphingosine-1-phosphocholine] (outside): CHEBI:78646; formula C39H79N2O6P, charge 0; SMILES CCCCCCCCCCCCC/C=C/[C@@H](O)[C@H](COP(=O)([O-])OCC[N+](C)(C)C)NC(=O)CCCCCCCCCCCCCCC
Reaction SMILES (left to right): CCCCCCCCCCCCC/C=C/[C@@H](O)[C@H](COP(=O)([O-])OCC[N+](C)(C)C)NC(=O)CCCCCCCCCCCCCCC>>CCCCCCCCCCCCC/C=C/[C@@H](O)[C@H](COP(=O)([O-])OCC[N+](C)(C)C)NC(=O)CCCCCCCCCCCCCCC
Status: approved, transport across a membrane, chemically balanced.

Enzymes curated in Swiss-Prot (2 proteins, 2 organisms):
- Mus musculus (Mouse): Pltp, Phospholipid transfer protein (P55065; physiological direction left-to-right; experimental; PMID:10079112)
- Homo sapiens (Human): PLTP, Phospholipid transfer protein (P55058; physiological direction left-to-right; by similarity)

Literature: PMID:10079112
